Variant: POLA1 mutation
KEGG variant 5422v1, Homo sapiens
Type: Loss of function
Gene: POLA1  DNA polymerase alpha catalytic subunit isoform 2

Variations
mutations; OmimVar: 312040

Networks
DNA replication (nt06509)

Diseases
X-linked syndromic intellectual developmental disorder (H00658)
X-linked reticulate pigmentary disorder with systemic manifestations (H02484)

References
Starokadomskyy P et al. DNA polymerase-alpha regulates the activation of type I interferons through cytosolic RNA:DNA synthesis. Nat Immunol 17:495-504 (2016) doi:10.1038/ni.3409
Van Esch H et al. Defective DNA Polymerase alpha-Primase Leads to X-Linked Intellectual Disability Associated with Severe Growth Retardation, Microcephaly, and Hypogonadism. Am J Hum Genet 104:957-967 (2019) doi:10.1016/j.ajhg.2019.03.006
